Ortholog: plasmepsin II/III/IV
KEGG ortholog K06008
Symbol: PMII, PMIII, PMIV
EC: 3.4.23.39

Functional classification
- KEGG Orthology (KO) > Brite Hierarchies > Protein families: metabolism > Peptidases and inhibitors
- Enzymes > 3. Hydrolases > 3.4  Acting on peptide bonds (peptidases) > 3.4.23  Aspartic endopeptidases > 3.4.23.39  plasmepsin II
- Peptidases and inhibitors > Aspartic peptidases > Family A1: pepsin family

References
- Dame JB et al. Sequence, expression and modeled structure of an aspartic proteinase from the human malaria parasite Plasmodium falciparum. Mol Biochem Parasitol 64:177-90 (1994) PMID:7935597
